TIMM10 (Homo sapiens): relations recorded in Comparative Toxicogenomics Database
Pathway Commons computed the links between genes from records about chemicals. Many just mean that two genes share a chemical or a treatment in the cited papers.

TIMM10 has its expression controlled by NOG [PMID 27188386]; PON1 [PMID 21673326].
TIMM10 is affected by Arsenic [PMID 25304211]; CGP 52608 [PMID 28238834]; alpha phellandrene [PMID 25075043]; atrazine [PMID 22378314]; cisplatin [PMID 21858171]; cobalt dichloride [PMID 19376846]; dorsomorphin [PMID 27188386]; ivermectin [PMID 32959892]; paracetamol [PMID 25704631, 26690555, 33387578]; perfluorooctanoic acid [PMID 26879310]; piroxicam [PMID 21858171]; sodium arsenite [PMID 17879257, 34032870]; temozolomide [PMID 31758290]; testosterone [PMID 33359661]; tris(2-butoxyethyl) phosphate [PMID 29024780]; valproic acid [PMID 17292431, 23179753, 25979313, 26272509, 27188386, 29154799].
TIMM10 is in a complex with RORA.